3-deoxy-manno-octulosonate cytidylyltransferase
Rhea reaction RHEA:23448 (part 1 of 2)

Enzyme classification: EC 2.7.7.38, 3-deoxy-manno-octulosonate cytidylyltransferase
Equation: 3-deoxy-alpha-D-manno-oct-2-ulosonate + CTP = CMP-3-deoxy-beta-D-manno-octulosonate + diphosphate
Left side:
- 3-deoxy-alpha-D-manno-oct-2-ulosonate [3-deoxy-α-D-manno-oct-2-ulosonate]: CHEBI:85986; formula C8H13O8, charge -1; SMILES O=C([O-])[C@@]1(O)C[C@@H](O)[C@@H](O)[C@@H]([C@H](O)CO)O1
- CTP [CTP(4−)]: CHEBI:37563; formula C9H12N3O14P3, charge -4; SMILES Nc1ccn([C@@H]2O[C@H](COP(=O)([O-])OP(=O)([O-])OP(=O)([O-])[O-])[C@@H](O)[C@H]2O)c(=O)n1
Right side:
- CMP-3-deoxy-beta-D-manno-octulosonate [CMP-3-deoxy-β-D-manno-octulosonate(2−)]: CHEBI:85987; formula C17H24N3O15P, charge -2; SMILES Nc1ccn([C@@H]2O[C@H](COP(=O)([O-])O[C@@]3(C(=O)[O-])C[C@@H](O)[C@@H](O)[C@@H]([C@H](O)CO)O3)[C@@H](O)[C@H]2O)c(=O)n1
- diphosphate [diphosphate(3−)]: CHEBI:33019; formula HO7P2, charge -3; SMILES O=P([O-])([O-])OP(=O)([O-])O
Reaction SMILES (left to right): [H][C@]1([C@H](O)CO)O[C@@](O)(C(=O)[O-])C[C@@H](O)[C@H]1O.NC1=NC(=O)N([C@@H]2O[C@H](COP(=O)([O-])OP(=O)([O-])OP(=O)([O-])[O-])[C@@H](O)[C@H]2O)C=C1>>[H][C@]1([C@H](O)CO)O[C@](OP(=O)([O-])OC[C@H]2O[C@@H](N3C=CC(N)=NC3=O)[C@H](O)[C@@H]2O)(C(=O)[O-])C[C@@H](O)[C@H]1O.O=P([O-])([O-])OP(=O)([O-])O
Status: approved, chemically balanced.
Gene Ontology function: GO:0008690 3-deoxy-manno-octulosonate cytidylyltransferase activity
Cross-references: EcoCyc CPM-KDOSYNTH-RXN; MetaCyc CPM-KDOSYNTH-RXN; KEGG R03351

Enzymes curated in Swiss-Prot (380 proteins, 373 organisms):
- Arabidopsis thaliana (Mouse-ear cress): KDSB, 3-deoxy-manno-octulosonate cytidylyltransferase, mitochondrial (Q9C920; experimental; PMID:19914588)
- Zea mays (Maize): KDSB, 3-deoxy-manno-octulosonate cytidylyltransferase (Q9M4G3; experimental; PMID:10829033)
- Acaryochloris marina (strain MBIC 11017): kdsB, 3-deoxy-manno-octulosonate cytidylyltransferase (B0BZZ7; by sequence model)
- Acidithiobacillus ferrooxidans (strain ATCC 23270 / DSM 14882 / CIP 104768 / NCIMB 8455) (Ferrobacillus ferrooxidans (strain ATCC 23270)): kdsB, 3-deoxy-manno-octulosonate cytidylyltransferase (B7J514; by sequence model)
- Acidithiobacillus ferrooxidans (strain ATCC 53993 / BNL-5-31) (Leptospirillum ferrooxidans (ATCC 53993)): kdsB, 3-deoxy-manno-octulosonate cytidylyltransferase (B5EMX4; by sequence model)
- Acidobacterium capsulatum (strain ATCC 51196 / DSM 11244 / BCRC 80197 / JCM 7670 / NBRC 15755 / NCIMB 13165 / 161): kdsB, 3-deoxy-manno-octulosonate cytidylyltransferase (C1F3B8; by sequence model)
- Acidovorax ebreus (strain TPSY) (Diaphorobacter sp. (strain TPSY)): kdsB, 3-deoxy-manno-octulosonate cytidylyltransferase (B9MI81; by sequence model)
- Acidovorax sp. (strain JS42): kdsB, 3-deoxy-manno-octulosonate cytidylyltransferase (A1W894; by sequence model)
- Acinetobacter baumannii (strain AB307-0294): kdsB, 3-deoxy-manno-octulosonate cytidylyltransferase (B7H3M4; by sequence model)
- Acinetobacter baumannii (strain ACICU): kdsB, 3-deoxy-manno-octulosonate cytidylyltransferase (B2HZD0; by sequence model)
- Acinetobacter baumannii (strain ATCC 17978 / DSM 105126 / CIP 53.77 / LMG 1025 / NCDC KC755 / 5377): kdsB, 3-deoxy-manno-octulosonate cytidylyltransferase (A3M4Z0; by sequence model)
- Acinetobacter baumannii (strain AYE): kdsB, 3-deoxy-manno-octulosonate cytidylyltransferase (B0VD12; by sequence model)
- Acinetobacter baumannii (strain SDF): kdsB, 3-deoxy-manno-octulosonate cytidylyltransferase (B0VMY7; by sequence model)
- Acinetobacter baylyi (strain ATCC 33305 / BD413 / ADP1): kdsB, 3-deoxy-manno-octulosonate cytidylyltransferase (Q6F9X2; by sequence model)
- Actinobacillus pleuropneumoniae serotype 3 (strain JL03): kdsB, 3-deoxy-manno-octulosonate cytidylyltransferase (B0BRZ1; by sequence model)
- Actinobacillus pleuropneumoniae serotype 5b (strain L20): kdsB1, 3-deoxy-manno-octulosonate cytidylyltransferase 1 (A3MYF7; by sequence model); kdsB2, 3-deoxy-manno-octulosonate cytidylyltransferase 2 (A3N2M5; by sequence model)
- Actinobacillus pleuropneumoniae serotype 7 (strain AP76): kdsB, 3-deoxy-manno-octulosonate cytidylyltransferase (B3GZS5; by sequence model)
- Actinobacillus succinogenes (strain ATCC 55618 / DSM 22257 / CCUG 43843 / 130Z): kdsB, 3-deoxy-manno-octulosonate cytidylyltransferase (A6VQ31; by sequence model)
- Aeromonas hydrophila subsp. hydrophila (strain ATCC 7966 / DSM 30187 / BCRC 13018 / CCUG 14551 / JCM 1027 / KCTC 2358 / NCIMB 9240 / NCTC 8049): kdsB, 3-deoxy-manno-octulosonate cytidylyltransferase (A0KLX9; by sequence model)
- Aeromonas salmonicida (strain A449): kdsB, 3-deoxy-manno-octulosonate cytidylyltransferase (A4SL70; by sequence model)
- Afipia carboxidovorans (strain ATCC 49405 / DSM 1227 / KCTC 32145 / OM5) (Oligotropha carboxidovorans): kdsB, 3-deoxy-manno-octulosonate cytidylyltransferase (B6JJE4; by sequence model)
- Agrobacterium fabrum (strain C58 / ATCC 33970) (Agrobacterium tumefaciens (strain C58)): kdsB, 3-deoxy-manno-octulosonate cytidylyltransferase (A9CKP8; by sequence model)
- Albidiferax ferrireducens (strain ATCC BAA-621 / DSM 15236 / T118) (Rhodoferax ferrireducens): kdsB, 3-deoxy-manno-octulosonate cytidylyltransferase (Q21TN7; by sequence model)
- Alcanivorax borkumensis (strain ATCC 700651 / DSM 11573 / NCIMB 13689 / SK2): kdsB, 3-deoxy-manno-octulosonate cytidylyltransferase (Q0VQP3; by sequence model)
- Aliivibrio fischeri (strain ATCC 700601 / ES114) (Vibrio fischeri): kdsB, 3-deoxy-manno-octulosonate cytidylyltransferase (Q5E0E9; by sequence model)
- Aliivibrio fischeri (strain MJ11) (Vibrio fischeri): kdsB, 3-deoxy-manno-octulosonate cytidylyltransferase (B5ETK7; by sequence model)
- Aliivibrio salmonicida (strain LFI1238) (Vibrio salmonicida (strain LFI1238)): kdsB, 3-deoxy-manno-octulosonate cytidylyltransferase (B6ES02; by sequence model)
- Alkalilimnicola ehrlichii (strain ATCC BAA-1101 / DSM 17681 / MLHE-1): kdsB, 3-deoxy-manno-octulosonate cytidylyltransferase (Q0A8Q5; by sequence model)
- Alteromonas mediterranea (strain DSM 17117 / CIP 110805 / LMG 28347 / Deep ecotype): kdsB, 3-deoxy-manno-octulosonate cytidylyltransferase (B4RYE4; by sequence model)
- Anaeromyxobacter dehalogenans (strain 2CP-C): kdsB, 3-deoxy-manno-octulosonate cytidylyltransferase (Q2IH80; by sequence model)
- Anaeromyxobacter dehalogenans (strain ATCC BAA-258 / DSM 21875 / 2CP-1): kdsB, 3-deoxy-manno-octulosonate cytidylyltransferase (B8JBN7; by sequence model)
- Anaeromyxobacter sp. (strain Fw109-5): kdsB, 3-deoxy-manno-octulosonate cytidylyltransferase (A7HIF1; by sequence model)
- Anaeromyxobacter sp. (strain K): kdsB, 3-deoxy-manno-octulosonate cytidylyltransferase (B4UIT7; by sequence model)
- Aquifex aeolicus (strain VF5): kdsB, 3-deoxy-manno-octulosonate cytidylyltransferase (O66914; by sequence model)
- Aromatoleum aromaticum (strain DSM 19018 / LMG 30748 / EbN1) (Azoarcus sp. (strain EbN1)): kdsB, 3-deoxy-manno-octulosonate cytidylyltransferase (Q5P107; by sequence model)
- Azoarcus olearius: kdsB, 3-deoxy-manno-octulosonate cytidylyltransferase (A1K5I4; by sequence model)
- Azorhizobium caulinodans (strain ATCC 43989 / DSM 5975 / JCM 20966 / LMG 6465 / NBRC 14845 / NCIMB 13405 / ORS 571): kdsB, 3-deoxy-manno-octulosonate cytidylyltransferase (A8IGU8; by sequence model)
- Bacteroides thetaiotaomicron (strain ATCC 29148 / DSM 2079 / JCM 5827 / CCUG 10774 / NCTC 10582 / VPI-5482 / E50): kdsB, 3-deoxy-manno-octulosonate cytidylyltransferase (Q8A9S0; by sequence model)
- Bartonella bacilliformis (strain ATCC 35685 / KC583 / Herrer 020/F12,63): kdsB, 3-deoxy-manno-octulosonate cytidylyltransferase (A1UU32; by sequence model)
- Bartonella henselae (strain ATCC 49882 / DSM 28221 / CCUG 30454 / Houston 1) (Rochalimaea henselae): kdsB, 3-deoxy-manno-octulosonate cytidylyltransferase (Q6G4U6; by sequence model)
- Bartonella quintana (strain Toulouse) (Rochalimaea quintana): kdsB, 3-deoxy-manno-octulosonate cytidylyltransferase (Q6G0M4; by sequence model)
- Bartonella tribocorum (strain DSM 28219 / CCUG 45778 / CIP 105476 / IBS 506): kdsB, 3-deoxy-manno-octulosonate cytidylyltransferase (A9IMZ3; by sequence model)
- Bdellovibrio bacteriovorus (strain ATCC 15356 / DSM 50701 / NCIMB 9529 / HD100): kdsB, 3-deoxy-manno-octulosonate cytidylyltransferase (Q6MPP1; by sequence model)
- Blochmanniella floridana: kdsB, 3-deoxy-manno-octulosonate cytidylyltransferase (Q7VR47; by sequence model)
- Blochmanniella pennsylvanica (strain BPEN): kdsB, 3-deoxy-manno-octulosonate cytidylyltransferase (Q492T2; by sequence model)
- Bordetella avium (strain 197N): kdsB, 3-deoxy-manno-octulosonate cytidylyltransferase (Q2KZE5; by sequence model)
- Bordetella bronchiseptica (strain ATCC BAA-588 / NCTC 13252 / RB50) (Alcaligenes bronchisepticus): kdsB, 3-deoxy-manno-octulosonate cytidylyltransferase (Q7WKU7; by sequence model)
- Bordetella parapertussis (strain 12822 / ATCC BAA-587 / NCTC 13253): kdsB, 3-deoxy-manno-octulosonate cytidylyltransferase (Q7W7F9; by sequence model)
- Bordetella pertussis (strain Tohama I / ATCC BAA-589 / NCTC 13251): kdsB, 3-deoxy-manno-octulosonate cytidylyltransferase (Q7VVB0; by sequence model)
- Bordetella petrii (strain ATCC BAA-461 / DSM 12804 / CCUG 43448 / CIP 107267 / Se-1111R): kdsB, 3-deoxy-manno-octulosonate cytidylyltransferase (A9IQ35; by sequence model)
- Bradyrhizobium diazoefficiens (strain JCM 10833 / BCRC 13528 / IAM 13628 / NBRC 14792 / USDA 110): kdsB, 3-deoxy-manno-octulosonate cytidylyltransferase (Q89UJ4; by sequence model)
- Bradyrhizobium sp. (strain BTAi1 / ATCC BAA-1182): kdsB, 3-deoxy-manno-octulosonate cytidylyltransferase (A5ERZ6; by sequence model)
- Bradyrhizobium sp. (strain ORS 278): kdsB, 3-deoxy-manno-octulosonate cytidylyltransferase (A4YLY9; by sequence model)
- Brucella abortus (strain 2308): kdsB, 3-deoxy-manno-octulosonate cytidylyltransferase (Q2YPQ5; by sequence model)
- Brucella abortus (strain S19): kdsB, 3-deoxy-manno-octulosonate cytidylyltransferase (B2S7U2; by sequence model)
- Brucella abortus biovar 1 (strain 9-941): kdsB, 3-deoxy-manno-octulosonate cytidylyltransferase (Q57FX6; by sequence model)
- Brucella anthropi (strain ATCC 49188 / DSM 6882 / CCUG 24695 / JCM 21032 / LMG 3331 / NBRC 15819 / NCTC 12168 / Alc 37) (Ochrobactrum anthropi): kdsB, 3-deoxy-manno-octulosonate cytidylyltransferase (A6WUU4; by sequence model)
- Brucella canis (strain ATCC 23365 / NCTC 10854 / RM-666): kdsB, 3-deoxy-manno-octulosonate cytidylyltransferase (A9M6P3; by sequence model)
- Brucella melitensis biotype 1 (strain ATCC 23456 / CCUG 17765 / NCTC 10094 / 16M): kdsB, 3-deoxy-manno-octulosonate cytidylyltransferase (Q8YEH4; by sequence model)
- Brucella melitensis biotype 2 (strain ATCC 23457): kdsB, 3-deoxy-manno-octulosonate cytidylyltransferase (C0RGA2; by sequence model)
- Brucella ovis (strain ATCC 25840 / 63/290 / NCTC 10512): kdsB, 3-deoxy-manno-octulosonate cytidylyltransferase (A5VMY8; by sequence model)
- Brucella suis (strain ATCC 23445 / NCTC 10510): kdsB, 3-deoxy-manno-octulosonate cytidylyltransferase (B0CI58; by sequence model)
- Brucella suis biovar 1 (strain 1330): kdsB, 3-deoxy-manno-octulosonate cytidylyltransferase (Q8G3B2; by sequence model)
- Burkholderia ambifaria (strain ATCC BAA-244 / DSM 16087 / CCUG 44356 / LMG 19182 / AMMD) (Burkholderia cepacia (strain AMMD)): kdsB2, 3-deoxy-manno-octulosonate cytidylyltransferase 2 (Q0B295; by sequence model); kdsB1, 3-deoxy-manno-octulosonate cytidylyltransferase 1 (Q0BCH2; by sequence model)
- Burkholderia ambifaria (strain MC40-6): kdsB1, 3-deoxy-manno-octulosonate cytidylyltransferase 1 (B1YVD9; by sequence model); kdsB2, 3-deoxy-manno-octulosonate cytidylyltransferase 2 (B1Z3N9; by sequence model)
- Burkholderia cenocepacia (strain ATCC BAA-245 / DSM 16553 / LMG 16656 / NCTC 13227 / J2315 / CF5610) (Burkholderia cepacia (strain J2315)): kdsB, 3-deoxy-manno-octulosonate cytidylyltransferase (B4E9G0; by sequence model)
- Burkholderia cenocepacia (strain HI2424): kdsB, 3-deoxy-manno-octulosonate cytidylyltransferase (A0K9X0; by sequence model)
- Burkholderia lata (strain ATCC 17760 / DSM 23089 / LMG 22485 / NCIMB 9086 / R18194 / 383): kdsB1, 3-deoxy-manno-octulosonate cytidylyltransferase 1 (Q39DJ4; by sequence model); kdsB2, 3-deoxy-manno-octulosonate cytidylyltransferase 2 (Q39M82; by sequence model)
- Burkholderia mallei (strain ATCC 23344): kdsB, 3-deoxy-manno-octulosonate cytidylyltransferase (Q62HI2; by sequence model)
- Burkholderia mallei (strain NCTC 10229): kdsB, 3-deoxy-manno-octulosonate cytidylyltransferase (A2S515; by sequence model)
- Burkholderia mallei (strain NCTC 10247): kdsB, 3-deoxy-manno-octulosonate cytidylyltransferase (A3MN47; by sequence model)
- Burkholderia mallei (strain SAVP1): kdsB, 3-deoxy-manno-octulosonate cytidylyltransferase (A1V116; by sequence model)
- Burkholderia multivorans (strain ATCC 17616 / 249): kdsB, 3-deoxy-manno-octulosonate cytidylyltransferase (A9AGK2; by sequence model)
- Burkholderia orbicola (strain AU 1054): kdsB, 3-deoxy-manno-octulosonate cytidylyltransferase (Q1BU67; by sequence model)
- Burkholderia orbicola (strain MC0-3): kdsB, 3-deoxy-manno-octulosonate cytidylyltransferase (B1JXF7; by sequence model)
- Burkholderia pseudomallei (strain 1106a): kdsB, 3-deoxy-manno-octulosonate cytidylyltransferase (A3NS88; by sequence model)
- Burkholderia pseudomallei (strain 1710b): kdsB, 3-deoxy-manno-octulosonate cytidylyltransferase (Q3JVB0; by sequence model)
- Burkholderia pseudomallei (strain 668): kdsB, 3-deoxy-manno-octulosonate cytidylyltransferase (A3N6K5; by sequence model)
- Burkholderia pseudomallei (strain K96243): kdsB, 3-deoxy-manno-octulosonate cytidylyltransferase (Q63WL5; by sequence model)
- Burkholderia thailandensis (strain ATCC 700388 / DSM 13276 / CCUG 48851 / CIP 106301 / E264): kdsB, 3-deoxy-manno-octulosonate cytidylyltransferase (Q2T0K3; by sequence model)
- Burkholderia vietnamiensis (strain G4 / LMG 22486) (Burkholderia cepacia (strain R1808)): kdsB, 3-deoxy-manno-octulosonate cytidylyltransferase (A4JH79; by sequence model)
- Cellvibrio japonicus (strain Ueda107) (Pseudomonas fluorescens subsp. cellulosa): kdsB, 3-deoxy-manno-octulosonate cytidylyltransferase (B3PFR9; by sequence model)
- Chelativorans sp. (strain BNC1): kdsB, 3-deoxy-manno-octulosonate cytidylyltransferase (Q11AX2; by sequence model)
- Chlamydia abortus (strain DSM 27085 / S26/3) (Chlamydophila abortus): kdsB, 3-deoxy-manno-octulosonate cytidylyltransferase (Q5L5S2; by sequence model)
- Chlamydia caviae (strain ATCC VR-813 / DSM 19441 / 03DC25 / GPIC) (Chlamydophila caviae): kdsB, 3-deoxy-manno-octulosonate cytidylyltransferase (Q822T3; by sequence model)
- Chlamydia felis (strain Fe/C-56) (Chlamydophila felis): kdsB, 3-deoxy-manno-octulosonate cytidylyltransferase (Q254V8; by sequence model)
- Chlamydia muridarum (strain MoPn / Nigg): kdsB, 3-deoxy-manno-octulosonate cytidylyltransferase (Q9PKL1; by sequence model)
- Chlamydia pneumoniae (Chlamydophila pneumoniae): kdsB, 3-deoxy-manno-octulosonate cytidylyltransferase (Q9Z8U9; by sequence model)
- Chlamydia trachomatis serovar A (strain ATCC VR-571B / DSM 19440 / HAR-13): kdsB, 3-deoxy-manno-octulosonate cytidylyltransferase (Q3KMI0; by sequence model)
- Chlamydia trachomatis serovar D (strain ATCC VR-885 / DSM 19411 / UW-3/Cx): kdsB, 3-deoxy-manno-octulosonate cytidylyltransferase (P0CD75; by sequence model)
- Chlamydia trachomatis serovar L2 (strain ATCC VR-902B / DSM 19102 / 434/Bu): kdsB, 3-deoxy-manno-octulosonate cytidylyltransferase (B0B9T2; by sequence model)
- Chlamydia trachomatis serovar L2b (strain UCH-1/proctitis): kdsB, 3-deoxy-manno-octulosonate cytidylyltransferase (B0BBG2; by sequence model)
- Chlorobaculum parvum (strain DSM 263 / NCIMB 8327) (Chlorobium vibrioforme subsp. thiosulfatophilum): kdsB, 3-deoxy-manno-octulosonate cytidylyltransferase (B3QL08; by sequence model)
- Chlorobaculum tepidum (strain ATCC 49652 / DSM 12025 / NBRC 103806 / TLS) (Chlorobium tepidum): kdsB, 3-deoxy-manno-octulosonate cytidylyltransferase (Q8KBF7; by sequence model)
- Chlorobium chlorochromatii (strain CaD3): kdsB, 3-deoxy-manno-octulosonate cytidylyltransferase (Q3ATT2; by sequence model)
- Chlorobium limicola (strain DSM 245 / NBRC 103803 / 6330): kdsB, 3-deoxy-manno-octulosonate cytidylyltransferase (B3EG58; by sequence model)
- Chlorobium luteolum (strain DSM 273 / BCRC 81028 / 2530) (Pelodictyon luteolum): kdsB, 3-deoxy-manno-octulosonate cytidylyltransferase (Q3B604; by sequence model)
- Chlorobium phaeobacteroides (strain BS1): kdsB, 3-deoxy-manno-octulosonate cytidylyltransferase (B3EMY6; by sequence model)
- Chlorobium phaeobacteroides (strain DSM 266 / SMG 266 / 2430): kdsB, 3-deoxy-manno-octulosonate cytidylyltransferase (A1BI64; by sequence model)
- Chlorobium phaeovibrioides (strain DSM 265 / 1930) (Prosthecochloris vibrioformis (strain DSM 265)): kdsB, 3-deoxy-manno-octulosonate cytidylyltransferase (A4SD67; by sequence model)
- Chloroherpeton thalassium (strain ATCC 35110 / GB-78): kdsB, 3-deoxy-manno-octulosonate cytidylyltransferase (B3QTV9; by sequence model)
- Christiangramia forsetii (strain DSM 17595 / CGMCC 1.15422 / KT0803) (Gramella forsetii): kdsB, 3-deoxy-manno-octulosonate cytidylyltransferase (A0M2E8; by sequence model)
- Chromobacterium violaceum (strain ATCC 12472 / DSM 30191 / JCM 1249 / CCUG 213 / NBRC 12614 / NCIMB 9131 / NCTC 9757 / MK): kdsB, 3-deoxy-manno-octulosonate cytidylyltransferase (Q7NSS6; by sequence model)
- Chromohalobacter israelensis (strain ATCC BAA-138 / DSM 3043 / CIP 106854 / NCIMB 13768 / 1H11) (Chromohalobacter salexigens): kdsB, 3-deoxy-manno-octulosonate cytidylyltransferase (Q1QX66; by sequence model)
- Citrifermentans bemidjiense (strain ATCC BAA-1014 / DSM 16622 / JCM 12645 / Bem) (Geobacter bemidjiensis): kdsB, 3-deoxy-manno-octulosonate cytidylyltransferase (B5E8N2; by sequence model)
- Citrobacter koseri (strain ATCC BAA-895 / CDC 4225-83 / SGSC4696): kdsB, 3-deoxy-manno-octulosonate cytidylyltransferase (A8AIG3; by sequence model)
- Colwellia psychrerythraea (strain 34H / ATCC BAA-681) (Vibrio psychroerythus): kdsB, 3-deoxy-manno-octulosonate cytidylyltransferase (Q483B3; by sequence model)
- Coxiella burnetii (strain CbuG_Q212) (Coxiella burnetii (strain Q212)): kdsB, 3-deoxy-manno-octulosonate cytidylyltransferase (B6J1K0; by sequence model)
- Coxiella burnetii (strain CbuK_Q154) (Coxiella burnetii (strain Q154)): kdsB, 3-deoxy-manno-octulosonate cytidylyltransferase (B6J8F8; by sequence model)
- Coxiella burnetii (strain Dugway 5J108-111): kdsB, 3-deoxy-manno-octulosonate cytidylyltransferase (A9KEB5; by sequence model)
- Coxiella burnetii (strain RSA 331 / Henzerling II): kdsB, 3-deoxy-manno-octulosonate cytidylyltransferase (A9NBW9; by sequence model)
- Coxiella burnetii (strain RSA 493 / Nine Mile phase I): kdsB, 3-deoxy-manno-octulosonate cytidylyltransferase (Q83E52; by sequence model)
- Cronobacter sakazakii (strain ATCC BAA-894) (Enterobacter sakazakii): kdsB, 3-deoxy-manno-octulosonate cytidylyltransferase (A7MEV1; by sequence model)
- Cupriavidus necator (strain ATCC 17699 / DSM 428 / KCTC 22496 / NCIMB 10442 / H16 / Stanier 337) (Ralstonia eutropha): kdsB, 3-deoxy-manno-octulosonate cytidylyltransferase (Q0KE19; by sequence model)
- Cupriavidus pinatubonensis (strain JMP 134 / LMG 1197) (Cupriavidus necator (strain JMP 134)): kdsB, 3-deoxy-manno-octulosonate cytidylyltransferase (Q475G0; by sequence model)
- Cupriavidus taiwanensis (strain DSM 17343 / BCRC 17206 / CCUG 44338 / CIP 107171 / LMG 19424 / R1) (Ralstonia taiwanensis (strain LMG 19424)): kdsB, 3-deoxy-manno-octulosonate cytidylyltransferase (B3R0X8; by sequence model)
- Cytophaga hutchinsonii (strain ATCC 33406 / DSM 1761 / CIP 103989 / NBRC 15051 / NCIMB 9469 / D465): kdsB, 3-deoxy-manno-octulosonate cytidylyltransferase (Q11R71; by sequence model)
- Dechloromonas aromatica (strain RCB): kdsB, 3-deoxy-manno-octulosonate cytidylyltransferase (Q47B45; by sequence model)
- Delftia acidovorans (strain DSM 14801 / SPH-1): kdsB, 3-deoxy-manno-octulosonate cytidylyltransferase (A9BWI2; by sequence model)
- Desulfatibacillum aliphaticivorans: kdsB, 3-deoxy-manno-octulosonate cytidylyltransferase (B8FKL0; by sequence model)
- Desulfosudis oleivorans (strain DSM 6200 / JCM 39069 / Hxd3) (Desulfococcus oleovorans): kdsB, 3-deoxy-manno-octulosonate cytidylyltransferase (A8ZWH0; by sequence model)
- Dichelobacter nodosus (strain VCS1703A): kdsB, 3-deoxy-manno-octulosonate cytidylyltransferase (A5EW69; by sequence model)
- Ectopseudomonas mendocina (strain ymp) (Pseudomonas mendocina): kdsB, 3-deoxy-manno-octulosonate cytidylyltransferase (A4XSR4; by sequence model)
- Edwardsiella ictaluri (strain 93-146): kdsB, 3-deoxy-manno-octulosonate cytidylyltransferase (C5BAD7; by sequence model)
- Elusimicrobium minutum (strain Pei191): kdsB, 3-deoxy-manno-octulosonate cytidylyltransferase (B2KD62; by sequence model)
- Enterobacter sp. (strain 638): kdsB, 3-deoxy-manno-octulosonate cytidylyltransferase (A4W8T7; by sequence model)
- Erwinia tasmaniensis (strain DSM 17950 / CFBP 7177 / CIP 109463 / NCPPB 4357 / Et1/99): kdsB, 3-deoxy-manno-octulosonate cytidylyltransferase (B2VC71; by sequence model)
- Escherichia coli: kpsU, 3-deoxy-manno-octulosonate cytidylyltransferase (P42215; by sequence model); kpsU, 3-deoxy-manno-octulosonate cytidylyltransferase (P42216; by sequence model)
- Escherichia coli (strain 55989 / EAEC): kdsB, 3-deoxy-manno-octulosonate cytidylyltransferase (B7LE16; by sequence model)
- Escherichia coli (strain ATCC 8739 / DSM 1576 / NBRC 3972 / NCIMB 8545 / WDCM 00012 / Crooks): kdsB, 3-deoxy-manno-octulosonate cytidylyltransferase (B1IW13; by sequence model)
- Escherichia coli (strain K12 / DH10B): kdsB, 3-deoxy-manno-octulosonate cytidylyltransferase (B1X8M2; by sequence model)
- Escherichia coli (strain K12 / MC4100 / BW2952): kdsB, 3-deoxy-manno-octulosonate cytidylyltransferase (C4ZQ44; by sequence model)
- Escherichia coli (strain K12): kdsB, 3-deoxy-manno-octulosonate cytidylyltransferase (P04951; by sequence model)
- Escherichia coli (strain SE11): kdsB, 3-deoxy-manno-octulosonate cytidylyltransferase (B6I8Z0; by sequence model)
- Escherichia coli O127:H6 (strain E2348/69 / EPEC): kdsB, 3-deoxy-manno-octulosonate cytidylyltransferase (B7UN04; by sequence model)
- Escherichia coli O139:H28 (strain E24377A / ETEC): kdsB, 3-deoxy-manno-octulosonate cytidylyltransferase (A7ZK07; by sequence model)
- Escherichia coli O157:H7: kdsB, 3-deoxy-manno-octulosonate cytidylyltransferase (Q8XDG6; by sequence model)
- Escherichia coli O157:H7 (strain EC4115 / EHEC): kdsB, 3-deoxy-manno-octulosonate cytidylyltransferase (B5YT52; by sequence model)
- Escherichia coli O6:H1 (strain CFT073 / ATCC 700928 / UPEC): kdsB, 3-deoxy-manno-octulosonate cytidylyltransferase (Q8FJA9; by sequence model)
- Escherichia coli O8 (strain IAI1): kdsB, 3-deoxy-manno-octulosonate cytidylyltransferase (B7M847; by sequence model)
- Escherichia coli O9:H4 (strain HS): kdsB, 3-deoxy-manno-octulosonate cytidylyltransferase (A7ZYM0; by sequence model)
- Escherichia fergusonii (strain ATCC 35469 / DSM 13698 / CCUG 18766 / IAM 14443 / JCM 21226 / LMG 7866 / NBRC 102419 / NCTC 12128 / CDC 0568-73): kdsB, 3-deoxy-manno-octulosonate cytidylyltransferase (B7LN80; by sequence model)
- Flavobacterium johnsoniae (strain ATCC 17061 / DSM 2064 / JCM 8514 / BCRC 14874 / CCUG 350202 / NBRC 14942 / NCIMB 11054 / UW101) (Cytophaga johnsonae): kdsB, 3-deoxy-manno-octulosonate cytidylyltransferase (A5FBA3; by sequence model)
- Flavobacterium psychrophilum (strain ATCC 49511 / DSM 21280 / CIP 103535 / JIP02/86): kdsB, 3-deoxy-manno-octulosonate cytidylyltransferase (A6GYA2; by sequence model)
- Francisella philomiragia subsp. philomiragia (strain ATCC 25017 / CCUG 19701 / FSC 153 / O#319-036): kdsB, 3-deoxy-manno-octulosonate cytidylyltransferase (B0U168; by sequence model)
- Francisella tularensis subsp. holarctica (strain FTNF002-00 / FTA): kdsB, 3-deoxy-manno-octulosonate cytidylyltransferase (A7NDA8; by sequence model)
- Francisella tularensis subsp. holarctica (strain LVS): kdsB, 3-deoxy-manno-octulosonate cytidylyltransferase (Q2A2J8; by sequence model)
- Francisella tularensis subsp. holarctica (strain OSU18): kdsB, 3-deoxy-manno-octulosonate cytidylyltransferase (Q0BL48; by sequence model)
- Francisella tularensis subsp. mediasiatica (strain FSC147): kdsB, 3-deoxy-manno-octulosonate cytidylyltransferase (B2SG51; by sequence model)
- Francisella tularensis subsp. novicida (strain ATCC 15482 / CCUG 33449 / U112): kdsB, 3-deoxy-manno-octulosonate cytidylyltransferase (A0Q5R0; by sequence model)
- Francisella tularensis subsp. tularensis (strain FSC 198): kdsB, 3-deoxy-manno-octulosonate cytidylyltransferase (Q14GD1; by sequence model)
- Francisella tularensis subsp. tularensis (strain SCHU S4 / Schu 4): kdsB, 3-deoxy-manno-octulosonate cytidylyltransferase (Q5NEX8; by sequence model)
- Francisella tularensis subsp. tularensis (strain WY96-3418): kdsB, 3-deoxy-manno-octulosonate cytidylyltransferase (A4IX75; by sequence model)
- Fusobacterium nucleatum subsp. nucleatum (strain ATCC 25586 / DSM 15643 / BCRC 10681 / CIP 101130 / JCM 8532 / KCTC 2640 / LMG 13131 / VPI 4355): kdsB, 3-deoxy-manno-octulosonate cytidylyltransferase (Q8RFA8; by sequence model)
- Gemmatimonas aurantiaca (strain DSM 14586 / JCM 11422 / NBRC 100505 / T-27): kdsB, 3-deoxy-manno-octulosonate cytidylyltransferase (C1A8V7; by sequence model)
- Geobacter metallireducens (strain ATCC 53774 / DSM 7210 / GS-15): kdsB, 3-deoxy-manno-octulosonate cytidylyltransferase (Q39W63; by sequence model)
- Geobacter sp. (strain M21): kdsB, 3-deoxy-manno-octulosonate cytidylyltransferase (C6E0M8; by sequence model)
- Geobacter sulfurreducens (strain ATCC 51573 / DSM 12127 / PCA): kdsB, 3-deoxy-manno-octulosonate cytidylyltransferase (Q74BY2; by sequence model)
- Geotalea daltonii (strain DSM 22248 / JCM 15807 / FRC-32) (Geobacter daltonii): kdsB, 3-deoxy-manno-octulosonate cytidylyltransferase (B9M9Q4; by sequence model)
- Geotalea uraniireducens (strain Rf4) (Geobacter uraniireducens): kdsB, 3-deoxy-manno-octulosonate cytidylyltransferase (A5G5T4; by sequence model)
- Glaesserella parasuis serovar 5 (strain SH0165) (Haemophilus parasuis): kdsB, 3-deoxy-manno-octulosonate cytidylyltransferase (B8F5J5; by sequence model)
- Haemophilus ducreyi (strain 35000HP / ATCC 700724): kdsB, 3-deoxy-manno-octulosonate cytidylyltransferase (Q7VNY6; by sequence model)
- Haemophilus influenzae (strain 86-028NP): kdsB, 3-deoxy-manno-octulosonate cytidylyltransferase (Q4QPI6; by sequence model)
- Haemophilus influenzae (strain ATCC 51907 / DSM 11121 / KW20 / Rd): kdsB, 3-deoxy-manno-octulosonate cytidylyltransferase (P44490; by sequence model)
- Haemophilus influenzae (strain PittEE): kdsB, 3-deoxy-manno-octulosonate cytidylyltransferase (A5UB81; by sequence model)
- Haemophilus influenzae (strain PittGG): kdsB, 3-deoxy-manno-octulosonate cytidylyltransferase (A5UFM6; by sequence model)
- Hahella chejuensis (strain KCTC 2396): kdsB, 3-deoxy-manno-octulosonate cytidylyltransferase (Q2SIN2; by sequence model)
- Halorhodospira halophila (strain DSM 244 / SL1) (Ectothiorhodospira halophila (strain DSM 244 / SL1)): kdsB, 3-deoxy-manno-octulosonate cytidylyltransferase (A1WWF7; by sequence model)
- Helicobacter acinonychis (strain Sheeba): kdsB, 3-deoxy-manno-octulosonate cytidylyltransferase (Q17YX7; by sequence model)
- Helicobacter pylori (strain ATCC 700392 / 26695) (Campylobacter pylori): kdsB, 3-deoxy-manno-octulosonate cytidylyltransferase (O25016; by sequence model)
- Helicobacter pylori (strain DSM 105292 / G27): kdsB, 3-deoxy-manno-octulosonate cytidylyltransferase (B5Z9Z7; by sequence model)
- Helicobacter pylori (strain HPAG1): kdsB, 3-deoxy-manno-octulosonate cytidylyltransferase (Q1CUS2; by sequence model)
- Helicobacter pylori (strain J99 / ATCC 700824) (Campylobacter pylori J99): kdsB, 3-deoxy-manno-octulosonate cytidylyltransferase (Q9ZMK4; by sequence model)
- Helicobacter pylori (strain P12): kdsB, 3-deoxy-manno-octulosonate cytidylyltransferase (B6JKG1; by sequence model)
- Helicobacter pylori (strain Shi470): kdsB, 3-deoxy-manno-octulosonate cytidylyltransferase (B2US61; by sequence model)
- Herminiimonas arsenicoxydans: kdsB, 3-deoxy-manno-octulosonate cytidylyltransferase (A4G7X9; by sequence model)
- Histophilus somni (strain 129Pt) (Haemophilus somnus): kdsB, 3-deoxy-manno-octulosonate cytidylyltransferase (Q0I2X5; by sequence model)
- Histophilus somni (strain 2336) (Haemophilus somnus): kdsB, 3-deoxy-manno-octulosonate cytidylyltransferase (B0UT79; by sequence model)
- Hydrogenovibrio crunogenus (strain DSM 25203 / XCL-2) (Thiomicrospira crunogena): kdsB2, 3-deoxy-manno-octulosonate cytidylyltransferase 2 (Q31DP4; by sequence model); kdsB1, 3-deoxy-manno-octulosonate cytidylyltransferase 1 (Q31H18; by sequence model)
- Idiomarina loihiensis (strain ATCC BAA-735 / DSM 15497 / L2-TR): kdsB, 3-deoxy-manno-octulosonate cytidylyltransferase (Q5QU39; by sequence model)
- Janthinobacterium sp. (strain Marseille) (Minibacterium massiliensis): kdsB, 3-deoxy-manno-octulosonate cytidylyltransferase (A6T170; by sequence model)
- Klebsiella pneumoniae subsp. pneumoniae (strain ATCC 700721 / MGH 78578): kdsB, 3-deoxy-manno-octulosonate cytidylyltransferase (A6T710; by sequence model)
